Organism: Mus musculus
Source: PhosphoSitePlus regulatory sites

Modified sites with a known effect (1):
- S445 phosphorylation: DSIRLQIsNPDLKDH | process: carcinogenesis, inhibited | PMID 32970801

Protein: Irf5 (interferon regulatory factor 5)
Protein type: DNA-binding; Transcription factor
UniProt: P56477
